Reaction: Protein N(pi)-phospho-L-histidine + Lactose <=> Protein histidine + Lactose 6'-phosphate
KEGG reaction R06237

Equation:
Protein N(pi)-phospho-L-histidine + Lactose <=> Protein histidine + Lactose 6'-phosphate

Compounds:
Protein histidine (C00615, C7H8N4O2R2)
Protein N(pi)-phospho-L-histidine (C04261, C7H9N4O5PR2)

Enzymes:
protein-Npi-phosphohistidine---lactose phosphotransferase (EC 2.7.1.207)

Comment:
Same as: R04393
